hsa-miR-411-5p
Homo sapiens, miRTarBase

Content: experimentally tested microRNA to target interactions; genes are those of the organism named

Repressed targets with strong evidence (6):
- HMMR (hyaluronan mediated motility receptor): Luciferase reporter assay, qRT-PCR, Western blotting (site GCUUGUCAUCUGCAUGUCUACUC); PMID 32782498
- SMAD3 (SMAD family member 3): Flow cytometry, Luciferase reporter assay, qRT-PCR, Western blotting (site gagaaaauuggaacUCUACUc, GAGAAAAUUGGAACUCUACUC); PMID 34169675
- SPRY4 (sprouty RTK signaling antagonist 4): Luciferase reporter assay, qRT-PCR; PMID 26291313
- TGFBR2 (transforming growth factor beta receptor 2): Luciferase reporter assay, Microarray, qRT-PCR, Western blotting (site cgauugccccaccaUCUACUa, CGAUUGCCCCACCAUCUACUA); PMID 34169675
- GRB2 (growth factor receptor bound protein 2): Luciferase reporter assay, qRT-PCR, Western blot (site UGGUGAAACCCCGUCUCUACUAA, UGGUGAAACCCCGUCUAGACUAA); PMID 27264952
- STK17A (serine/threonine kinase 17a): Luciferase reporter assay, Western blotting, qRT-PCR, Flow cytometry; PMID 31746360

Weak evidence from HITS-CLIP, PMID 19536157 (2):
GALR1, ARPC2

Weak evidence from HITS-CLIP, PMID 23313552 (8):
HEATR5A MIOX DNAJB9 TRAT1 LARS1 GPR156 MAP4K2 AKAP6

Weak evidence from HITS-CLIP, PMID 23824327 (65):
- ABLIM1 (actin binding LIM protein 1)
- API5 (apoptosis inhibitor 5)
- ART4 (ADP-ribosyltransferase 4 (inactive) (Dombrock blood group))
- ATP1A2 (ATPase Na+/K+ transporting subunit alpha 2)
- ATP5MC1 (ATP synthase membrane subunit c locus 1)
- BACE2 (beta-secretase 2)
- BORCS7 (BLOC-1 related complex subunit 7)
- C6orf132 (chromosome 6 open reading frame 132)
- C6orf89 (chromosome 6 open reading frame 89)
- CCS (copper chaperone for superoxide dismutase)
- CDH2 (cadherin 2)
- CDKL1 (cyclin dependent kinase like 1)
- CLN8 (CLN8 transmembrane ER and ERGIC protein)
- CXCR2 (C-X-C motif chemokine receptor 2)
- CYP2W1 (cytochrome P450 family 2 subfamily W member 1)
- DPP8 (dipeptidyl peptidase 8)
- ELMOD2 (ELMO domain containing 2)
- GDAP1L1 (ganglioside induced differentiation associated protein 1 like 1)
- GDE1 (glycerophosphodiester phosphodiesterase 1)
- GEMIN6 (gem nuclear organelle associated protein 6)
- GNE (glucosamine (UDP-N-acetyl)-2-epimerase/N-acetylmannosamine kinase)
- GPC4 (glypican 4)
- GPKOW (G-patch domain and KOW motifs)
- GRK3 (G protein-coupled receptor kinase 3)
- GTF2H3 (general transcription factor IIH subunit 3)
- GUCA1B (guanylate cyclase activator 1B)
- IFNAR1 (interferon alpha and beta receptor subunit 1)
- IPO9 (importin 9)
- ITM2A (integral membrane protein 2A)
- KIAA0586 (KIAA0586)
- KIAA0930 (KIAA0930)
- KIR3DX1 (killer cell immunoglobulin like receptor, three Ig domains X1 (pseudogene))
- KLHL27 (kelch like family member 27)
- KREMEN1 (kringle containing transmembrane protein 1)
- LIPG (lipase G, endothelial type)
- LRRC57 (leucine rich repeat containing 57)
- LYPLA1 (lysophospholipase 1)
- MARCHF7 (membrane associated ring-CH-type finger 7)
- MICA (MHC class I polypeptide-related sequence A)
- MINDY1 (MINDY lysine 48 deubiquitinase 1)
- MINDY2 (MINDY lysine 48 deubiquitinase 2)
- MYOZ2 (myozenin 2)
- PAK3 (p21 (RAC1) activated kinase 3)
- PDF (peptide deformylase, mitochondrial)
- PHF20 (PHD finger protein 20)
- PLIN3 (perilipin 3)
- PRKD2 (protein kinase D2)
- PURB (purine rich element binding protein B)
- RABL3 (RAB, member of RAS oncogene family like 3)
- RHOBTB3 (Rho related BTB domain containing 3)
- RNF19B (ring finger protein 19B)
- RRP36 (ribosomal RNA processing 36)
- SLC26A2 (solute carrier family 26 member 2)
- SLC38A7 (solute carrier family 38 member 7)
- TAOK1 (TAO kinase 1)
- TENT4A (terminal nucleotidyltransferase 4A)
- TMEM192 (transmembrane protein 192)
- TSPAN14 (tetraspanin 14)
- UTP6 (UTP6 small subunit processome component)
- WDPCP (WD repeat containing planar cell polarity effector)
- ZNF556 (zinc finger protein 556)
- ZNF708 (zinc finger protein 708)
- ZNF793 (zinc finger protein 793)
- ZNF813 (zinc finger protein 813)
- ZNF878 (zinc finger protein 878)

Weak evidence from HITS-CLIP, PMID 27418678 (13):
C19orf47 ARGFX ZNF276 INTU GPR155 PTPN14 GRIN2A SCAI ERVMER34-1 CHST12 OSTF1 GRM3 RAB27A

Weak evidence from PAR-CLIP, PMID 20371350 (14):
GPR82 FLVCR1 TMEM120B TTLL12 ZNF449 CLSPN MAP1B PBOV1 FXN WASF1 ZBTB33 EIF4G2 USP25 TNFSF14

Weak evidence from PAR-CLIP, PMID 21572407 (12):
- ZNF460 (zinc finger protein 460)
- CAMLG (calcium modulating ligand)
- TRIM4 (tripartite motif containing 4)
- CGAS (cyclic GMP-AMP synthase)
- CEP55 (centrosomal protein 55)
- ZNF662 (zinc finger protein 662)
- TRIM2 (tripartite motif containing 2)
- ZNF8 (zinc finger protein 8)
- LMTK2 (lemur tail kinase 2)
- KPNA2 (karyopherin subunit alpha 2)
- WNK3 (WNK lysine deficient protein kinase 3)
- TARBP2 (TARBP2 subunit of RISC loading complex)

Weak evidence from PAR-CLIP, PMID 22012620 (17):
- CEP57L1 (centrosomal protein 57 like 1)
- EPB41L1 (erythrocyte membrane protein band 4.1 like 1)
- DDAH1 (dimethylarginine dimethylaminohydrolase 1)
- TCN2 (transcobalamin 2)
- TADA2A (transcriptional adaptor 2A)
- TMF1 (TATA element modulatory factor 1)
- ZNF621 (zinc finger protein 621)
- TTR (transthyretin)
- METTL8 (methyltransferase 8, tRNA N3-cytidine)
- SKP1 (S-phase kinase associated protein 1)
- RAB13 (RAB13, member RAS oncogene family)
- ZFP14 (ZFP14 zinc finger protein)
- ATMIN (ATM interactor)
- RRAD (RRAD, Ras related glycolysis inhibitor and calcium channel regulator)
- CMBL (carboxymethylenebutenolidase homolog)
- COL9A2 (collagen type IX alpha 2 chain)
- GJD3 (gap junction protein delta 3)

Weak evidence from PAR-CLIP, PMID 22100165 (3):
- GABRB1 (gamma-aminobutyric acid type A receptor subunit beta1)
- RWDD1 (RWD domain containing 1)
- RYBP (RING1 and YY1 binding protein)

Weak evidence from PAR-CLIP, PMID 23446348 (56):
- ZNF366 (zinc finger protein 366)
- SLC25A45 (solute carrier family 25 member 45)
- RDH11 (retinol dehydrogenase 11)
- LRRC58 (leucine rich repeat containing 58)
- GDPGP1 (GDP-D-glucose phosphorylase 1)
- DEGS1 (delta 4-desaturase, sphingolipid 1)
- GPN2 (GPN-loop GTPase 2)
- PHAX (phosphorylated adaptor for RNA export)
- ZNF696 (zinc finger protein 696)
- PNPLA3 (patatin like domain 3, 1-acylglycerol-3-phosphate O-acyltransferase)
- CFAP418 (cilia and flagella associated protein 418)
- ZMIZ2 (zinc finger MIZ-type containing 2)
- PGPEP1 (pyroglutamyl-peptidase I)
- ABCG8 (ATP binding cassette subfamily G member 8)
- SSBP2 (single stranded DNA binding protein 2)
- NPFFR1 (neuropeptide FF receptor 1)
- CSNK1E (casein kinase 1 epsilon)
- DDX19B (DEAD-box helicase 19B)
- RAB3B (RAB3B, member RAS oncogene family)
- HACD4 (3-hydroxyacyl-CoA dehydratase 4)
- GGCX (gamma-glutamyl carboxylase)
- ZNF584 (zinc finger protein 584)
- UQCRB (ubiquinol-cytochrome c reductase binding protein)
- SF3B3 (splicing factor 3b subunit 3)
- CCNB1IP1 (cyclin B1 interacting protein 1)
- LYRM7 (LYR motif containing 7)
- CEP19 (centrosomal protein 19)
- CENPA (centromere protein A)
- NOA1 (nitric oxide associated 1)
- PLEKHS1 (pleckstrin homology domain containing S1)
- NWD1 (NACHT and WD repeat domain containing 1)
- RSL1D1 (ribosomal L1 domain containing 1)
- LMOD3 (leiomodin 3)
- NDUFV3 (NADH:ubiquinone oxidoreductase subunit V3)
- RTF1 (RTF1 homolog, Paf1/RNA polymerase II complex component)
- HINFP (histone H4 transcription factor)
- RRM2 (ribonucleotide reductase regulatory subunit M2)
- PHC3 (polyhomeotic homolog 3)
- PIGP (phosphatidylinositol glycan anchor biosynthesis class P)
- ZNF226 (zinc finger protein 226)
- TRAF3IP2 (TRAF3 interacting protein 2)
- ST13 (ST13 Hsp70 interacting protein)
- CTSB (cathepsin B)
- DMXL1 (Dmx like 1)
- MANEAL (mannosidase endo-alpha like)
- ABHD15 (abhydrolase domain containing 15)
- NTMT1 (N-terminal Xaa-Pro-Lys N-methyltransferase 1)
- ZNF347 (zinc finger protein 347)
- RBM4B (RNA binding motif protein 4B)
- THAP8 (THAP domain containing 8)
- C15orf40 (chromosome 15 open reading frame 40)
- COQ10B (coenzyme Q10B)
- FAM161B (FAM161 centrosomal protein B)
- VHLL (VHL like)
- FKBP14 (FKBP prolyl isomerase 14)
- GTPBP10 (GTP binding protein 10)

Weak evidence from PAR-CLIP, PMID 23592263 (15):
- ZNF473 (zinc finger protein 473)
- PLEKHA1 (pleckstrin homology domain containing A1)
- GPRIN3 (GPRIN family member 3)
- RNF141 (ring finger protein 141)
- ZYG11B (zyg-11 family member B, cell cycle regulator)
- NARS1 (asparaginyl-tRNA synthetase 1)
- EFHD2 (EF-hand domain family member D2)
- THAP1 (THAP domain containing 1)
- SLC25A16 (solute carrier family 25 member 16)
- SOCS7 (suppressor of cytokine signaling 7)
- FEM1C (fem-1 homolog C)
- DNAJC10 (DnaJ heat shock protein family (Hsp40) member C10)
- STX6 (syntaxin 6)
- MAP2K6 (mitogen-activated protein kinase kinase 6)
- ABCD2 (ATP binding cassette subfamily D member 2)

Weak evidence from PAR-CLIP, PMID 24398324 (3):
- KPNA5 (karyopherin subunit alpha 5)
- PGAM5 (PGAM family member 5, mitochondrial serine/threonine protein phosphatase)
- RPSA2 (ribosomal protein SA 2)

Weak evidence from PAR-CLIP, PMID 27292025 (5):
EIF1AX, ZNF747, MDC1, RPL23A, IPO7
